RHEA:38447: (Ara-f)3-Hyp beta-L-arabinobiosidase

Enzyme classification: EC 3.2.1.187, (Ara-f)3-Hyp beta-L-arabinobiosidase
Equation: 4-O-(beta-L-arabinofuranosyl-(1->2)-beta-L-arabinofuranosyl-(1->2)-beta-L-arabinofuranosyl)-(2S,4S)-4-hydroxyproline + H2O = 4-O-(beta-L-arabinofuranosyl)-(2S,4S)-4-hydroxyproline + beta-L-arabinofuranosyl-(1->2)-beta-L-arabinofuranose
Participants:
- 4-O-(beta-L-arabinofuranosyl-(1->2)-beta-L-arabinofuranosyl-(1->2)-beta-L-arabinofuranosyl)-(2S,4S)-4-hydroxyproline [4-O-(β-L-Araf-(1→2)-β-L-Araf-(1→2)-β-L-Araf)-cis-L-Hyp zwitterion]: CHEBI:75879; formula C20H33NO15, charge 0; SMILES O=C([O-])[C@@H]1C[C@H](O[C@H]2O[C@@H](CO)[C@H](O)[C@H]2O[C@H]2O[C@@H](CO)[C@H](O)[C@H]2O[C@H]2O[C@@H](CO)[C@H](O)[C@H]2O)C[NH2+]1
- H2O [water]: CHEBI:15377; formula H2O, charge 0; SMILES O
- 4-O-(beta-L-arabinofuranosyl)-(2S,4S)-4-hydroxyproline [4-O-(β-L-Araf)-cis-L-Hyp zwitterion]: CHEBI:75880; formula C10H17NO7, charge 0; SMILES O=C([O-])[C@@H]1C[C@H](O[C@H]2O[C@@H](CO)[C@H](O)[C@H]2O)C[NH2+]1
- beta-L-arabinofuranosyl-(1->2)-beta-L-arabinofuranose [β-L-arabinofuranosyl-(1→2)-β-L-arabinofuranose]: CHEBI:73180; formula C10H18O9, charge 0; SMILES OC[C@@H]1O[C@H](O[C@@H]2[C@@H](O)[C@H](CO)O[C@@H]2O)[C@H](O)[C@H]1O
Reaction SMILES (left to right): O=C([O-])[C@@H]1C[C@H](O[C@H]2O[C@@H](CO)[C@H](O)[C@H]2O[C@H]2O[C@@H](CO)[C@H](O)[C@H]2O[C@H]2O[C@@H](CO)[C@H](O)[C@H]2O)C[NH2+]1.[H]O[H]>>O=C([O-])[C@@H]1C[C@H](O[C@H]2O[C@@H](CO)[C@H](O)[C@H]2O)C[NH2+]1.OC[C@@H]1O[C@H](O[C@@H]2[C@@H](O)[C@H](CO)O[C@@H]2O)[C@H](O)[C@H]1O
Status: approved, chemically balanced.
Cross-references: MetaCyc RXN-14092; KEGG R10579

Enzymes curated in Swiss-Prot (1 proteins, 1 organisms):
- Bifidobacterium longum subsp. longum (strain ATCC 15707 / DSM 20219 / JCM 1217 / NCTC 11818 / E194b): hypBA2, Beta-L-arabinobiosidase (E8MGH9; experimental; PMID:21149454)

Literature: PMID:21149454
